Organism: Pseudomonas aeruginosa PAO1
Location: Cytoplasmic
General function: regulation of transcription, DNA-templated
Specific function: sequence-specific DNA binding, DNA binding, sequence-specific DNA binding transcription factor activity

Protein: probable transcriptional regulator (PA1109)